Subunit: NR0B2
Organism: Homo sapiens

Complexes listed under this subunit:
- SHP-NR5A2 complex: NR5A2 x2, NR0B2 x2 [CORUM, Compleat, PDB; PMID 11030331; PDB:4oni, PDB:1yuc, PDB:4dor]